Organism: Leptospira interrogans serogroup Icterohaemorrhagiae serovar copenhageni (strain Fiocruz L1-130)

Sub-pathway: deamido-NAD(+) from nicotinate D-ribonucleotide
Step 1 of 1: Probable nicotinate-nucleotide adenylyltransferase, gene nadD (LIC_12770), UniProt Q72NR0, EC 2.7.7.18
  nicotinate beta-D-ribonucleotide + ATP + H(+) = deamido-NAD(+) + diphosphate [RHEA:22860]
  Evidence for the pathway: by sequence model

Sub-pathway: quinolinate from iminoaspartate
Step 1 of 1: Quinolinate synthase, gene nadA (LIC_12964), UniProt Q72N73, EC 2.5.1.72
  iminosuccinate + dihydroxyacetone phosphate => quinolinate + phosphate + 2 H2O + H(+) [RHEA:25888]
  Cofactors: [4Fe-4S] cluster
  Location: Cytoplasm
  Function: Catalyzes the condensation of iminoaspartate with dihydroxyacetone phosphate to form quinolinate.
  Evidence for the pathway: by sequence model

Pathway: NAD(+) biosynthesis (cofactor biosynthesis) in Leptospira interrogans serogroup Icterohaemorrhagiae serovar copenhageni (strain Fiocruz L1-130).
